Hypothalamus estrogen receptors activity suppression leading to ovarian cancer via ovarian epithelial cell hyperplasia
Adverse outcome pathway 440, AOP-Wiki. Short name: Hypothalamic estrogen receptors inhibition leading to ovarian cancer
OECD status: Under Development

Abstract:
Malfunctioning of sex hormones (e.g., estradiol, estrone and progesterone) may result in ovarian cancer (Fooladi et al. 2020, Meehan and Sadar 2003). Exposure to endocrine-disrupting chemicals (EDCs) in the form of occupational usage of pesticides, fungicides, herbicides, plasticizers, cosmetics, etc. are the causes of ovarian cancer (Samtani, Sharma and Garg 2018). Some stressors molecules (e.g., clomiphene citrate, Tamoxifen, Toremifene) act on neuronal cell in the hypothalamus (molecular initiating event, MIE), where they inhibit hypothalamic Estrogen Receptors selectively and these chemicals increase the risk of ovarian cancer (McLemore et al. 2009). These stressors molecules stimulate the releasing of gonadotropin-releasing hormone (GnRH) from hypothalamic region of brain by the suppression of hypothalamic Estrogen Receptors. Subsequently, secretion of luteinizing hormone (LH) from pituitary becomes high(Cassidenti et al. 1992, Mungenast and Thalhammer 2014a, Tomao et al. 2014). This hormone regulates the synthesis of sex hormones (e.g., estrogens) at cellular level (Shoemaker et al. 2010a, Tomao et al. 2014). These sex hormones are primarily produced in the gonads through a series of enzyme-mediated reactions from cholesterol (precursor) and control through complex signalling pathway along hypothalamus – pituitary – gonadal (HPG) axis (Shoemaker et al. 2010a, Perkins et al. 2019). High estrogen level increases the risk of ovarian cancer via ovarian epithelial cell hyperplasia (McLemore et al. 2009, Tomao et al. 2014).

Events in order:
1. Molecular initiating event: Suppression, Estrogen receptor (ER) activity [molecular level]
2. Key event: Hyperplasia, ovarian epithelium [tissue level]
3. Key event: Increased, secretion of GnRH from hypothalamus [cellular level]
4. Key event: Increased, secretion of LH from anterior pituitary [cellular level]
5. Key event: Increased, Steroidogenic acute regulatory protein (StAR) [cellular level]
6. Key event: Increased, estrogens [cellular level]
7. Key event: Increased, circulating estrogen levels [organ level]
8. Adverse outcome: Promotion, ovarian adenomas [tissue level]
9. Adverse outcome: Promotion, Ovarian Cancer [organ level]

Causal links:
- Suppression, Estrogen receptor (ER) activity leads to Increased, secretion of GnRH from hypothalamus (adjacent, evidence high)
- Increased, secretion of GnRH from hypothalamus leads to Increased, secretion of LH from anterior pituitary (adjacent, evidence high, quantitative understanding moderate)
- Increased, secretion of LH from anterior pituitary leads to Increased, Steroidogenic acute regulatory protein (StAR) (adjacent, evidence high, quantitative understanding moderate)
- Increased, Steroidogenic acute regulatory protein (StAR) leads to Increased, estrogens (adjacent, evidence high, quantitative understanding moderate)
- Increased, estrogens leads to Increased, circulating estrogen levels (adjacent, evidence high, quantitative understanding moderate)
- Hyperplasia, ovarian epithelium leads to Promotion, ovarian adenomas (non-adjacent, evidence high)
- Promotion, ovarian adenomas leads to Promotion, Ovarian Cancer (non-adjacent, evidence moderate, quantitative understanding low)
- Increased, circulating estrogen levels leads to Hyperplasia, ovarian epithelium (non-adjacent, evidence high)

Prototypical stressors: Tamoxifen (CAS 10540-29-1); Raloxifene (CAS 84449-90-1); Clomiphene citrate (1:1) (CAS 50-41-9)

Taxa (evidence): human (high), rat (high), mice (high)
Life stages: Adult, reproductively mature (high)
Sex: Female (high)

Background:
Development and progression of certain types of cancer disease (e.g. ovarian cancer, breast cancer, prostate cancer etc.) is related with the hormonal levels in human. Lack of proper diagnosis at early stage of the disease increase the mortality rate of the cancer. Among many types of cancer ovarian cancer has the high mortality rate (~50%) due to the lack of proper diagnosis at early stage of the disease progression. Circulating levels of the steroidal sex hormones in conjunction with the gene expression is related with the progression of this disease. Some important sex hormones which are related with many cancer diseases include oestrogen, progesterone and testosterone. Oestrogen hormone mainly involved in female sex organ development, controlling of menstruation cycle etc. Progesterone also involved in controlling menstrual cycle, maintaining pregnancy and spermatogenesis. Testosterone hormone regulates sexual development, bone mass development, red blood cell production in male.

Development strategy:
In females, sexual hormone balance protects the ovaries from the tumor development. A number of researches revealed that molecular level perturbation leading towards sex hormone imbalance plays important role in the development of the ovarian cancer. Specifically, high level of estrogens (estradiol, estrone and progesterone) enhances the risk of ovarian cancer via ovarian epithelial cell hyperplasia. Estrones are regulated in hypothalamus and activity of estrogen receptors plays crucial role. Research reports reveled that suppression of the activity of estrogen receptors, leads to high level of estrogens in blood circulation via hypothalamus – pituitary – gonadal (HPG) axis. Therefore, suppression of the activity of estrogen receptors is considered as molecular initiating event (MIE). This MIE regulates several Key Events (Kes) along HPG axis for high level of estrogens in circulating blood that increases the risk of ovarian cancer via ovarian epithelial cell hyperplasia.

Evidence for chemical initiation (Suppression, Estrogen receptor (ER) activity):
Clomiphene citrate (a stressor) at 10-10 - 10-12 M concentrations exhibits approximately 30% of the estrogenic activity which is same from 17β-estradiol (at 10-10 M) in ERα-expressing cells where as no activity in ERβ cells.
Clomiphene citrate at the concentration of 10-10 M reveals weak estrogen agonist activity in the presence of 17 β -estradiol (E2) at the concentration of 10-14 M in ERα-expressing cells, and no activity was found in ERβ cells.
Clomiphene citrate at lower doses (10-10 - 10-12 M), but not higher doses (10-6 - 10-8 M) showed estrogenic activity via ERα. However, clomiphene citrate at concentrations between 10-6 M and 10-12 M did not reveal any estrogenic activity via ERβ. In the presence of E2, clomiphene citrate worked as either as an agonist or an antagonist through ERα depending on the concentrations of E2. Clomiphene citrate worked as antagonistic when it is combined with the higher E2 concentrations and worked as agonistic with the lower E2 concentrations. On the other hand, via ER β, clomiphene citrate acted as an estrogen antagonist irrespective of the concentration of E2. (Kurosawa et al., 2010).

Regulatory relevance (Promotion, Ovarian Cancer):
Informations related with ovarian cancer will be helpful for the regulatory authorities to develop monographs, frame the rules of assesments and monitoring of the process.

Overall assessment:
Suppression, Estrogen receptor (ER) activity [Evidence- Strong]: There are number of reports available related to suppression of Estrogen receptor activity (ER) (Baez-Jurado et al., 2018; Cosman, 2003; Haskell, 2003; Ng et al., 2009; Kang et al., 2001; Roy et al., 1999; Marques P, 2018; Mungenast and Thalhammer, 2014b; Ghasemnejad-Berenji et al., 2020; J. H. Liu, 2020; Oride et al., 2020; Zhang et al., 2020; John F. Kerin et al., 1985b; The Practice Committee of the American Society for Reproductive Medicine, 2013; Moskovic et al., 2012 ; Bryan J. Herzog, 2020). Stressors act on neuronal cell in the hypothalamus, where it inhibits hypothalamic Estrogen Receptors selectively. A number of compounds or molecules (e.g. Clomiphene citrate, Tamoxifen, Toremifene etc.) are detected which show the modulation activity of estrogen receptor in brain leading to high GnRH pulses (Haskell, 2003; Cosman, 2003).
Increased, secretion of GnRH from hypothalamus[Evidence- Strong]: A number of evidencesare found by the researchesthat the increased secretion of gonadotropin-releasing hormone (GnRH)(Shander and Goldman, 1978; Tsourdi et al., 2009). Studies had shown that of inhibition of Estrogen receptor activity (ER) enhances the secretion of GnRH in human (Adashi et al., 1980; Bussenot et al., 1990; JOHN F KERIN et al., 1985a; Tan et al., 1996), rat and mice (Bharti et al., 2013; Kumar and Pakrasi, 1995; Zoeller and Young, 1988). Studies on human patient had shown the application of clomiphene is able to promote response of GnRH secretion (Goerzen et al., 1985; Tan et al., 1996).
Increased, secretion of LH from anterior pituitary [Evidence- Strong]: Good evidence may be acquired from different published articles for the increased secretion of LH increases from anterior pituitary (Plouffe and Siddhanti, 2001; Wright et al., 2012; Shoemaker et al., 2010b). It is also reported that increased secretion of the GnRH in hypothalamus leads to high levelofLH in human (John F Kerin et al., 1985a; Adashi et al., 1980; Bussenot et al., 1990), mice/rat.(Bharti et al., 2013; Kumar and Pakrasi, 1995; Botte et al., 1999) and cow (Fields et al., 2009).
Increased, Steroidogenic acute regulatory protein (StAR) [Evidence- Strong]: Steroidogenic acute regulatory protein (StAR) plays critical role in luteal steroidogenesis by controlling the transport of cholesterol from the outer to inner mitochondrial membrane(Wu et al., 2003; Shoemaker et al., 2010b).It had been reported that increase in LH level leads to increase StAR protein concentration in human(Tsang et al., 1980; Johnson and Bridgham, 2001; Murayama et al., 2012; Rekawiecki et al., 2005), rat(T. Liu et al., 2007; Martinat et al., 2005) and mice(Eacker et al., 2008; Tsuchiya et al., 2003).
Increased, estrogens [Evidence- Strong]: Aromatase is a key enzyme for estrogen formation in human tissues. In female, one of the important sites of estrogen enzyme synthesis is ovarian granulose cells(Holesh et al., 2017; Shoemaker et al., 2010b). Although ovarian aromatase enzyme expression in postmenopausal female is very low, high estrogen level is maintained in the blood through aromatase expression in other tissues. A number of researches had shown increased synthesis of StAR Protein increases the estrogen in ovarian granulosa cellsin human (Kiriakidou et al., 1996; Fang et al., 2016; Men et al., 2017), rat (Ronen-Fuhrmann et al., 1998; Nimrod, 1981) and fish (Kusakabe et al., 2002).
Increased, circulating estrogen levels [Evidence- Strong]: Researches had shown increased synthesis of estrogen in ovarian granulosa cells leads to maintain the high circulating estrogen levels in blood (Holesh et al., 2017; Shoemaker et al., 2010b).
Hyperplasia, ovarian epithelium [Evidence- High]: Ovarian surface is covered by the epithelium cells often called as ovarian mesothelium tissue. High evidence is available which supports that hyperplasia of the stromal cells might lead towards the hyperplasia of the ovarian epithelium tissue(Nyboe Andersen et al., 2008; Kang et al., 2001).
Promotion, ovarian adenomas[Evidence- Moderate]: Ovarian adenoma or cystadenoma is classified as benign tumor in the epithelial tissue. Evidence on the promotion of ovarian adenoma due to the hyperplasia in the ovarian epithelial tissue is available.
Promotion, ovarian cancer [Evidence- Strong]: Promotion of ovarian adenomas leads to the phenotype outcome of ovarian cancer at individual level (Johansson et al., 2022, Christine Stewart et al., 2019).

Domain of applicability:
Sex: This particular AOP is mainly applicable for the females. Sex hormone regulation in female is more complex compare to the male. Development and growth of the ovaries depend on the hormonal balance in the body. This hormonal balance in female changes often observed during the menstrual cycle and pregnancy. Imbalance in the hormonal levels leads to the abnormal function of the ovaries.Predominant form of estrogen (estradiol) hormone also found in male and plays critical role in sexual behavior and spermatogenesis. However, males more likely experiences imbalance in testosterone hormonelevels.
Life stage: This AOP is closer to the adult female. In particular the females (at the age of 45-55) going through the menopause are having greater chance of developing ovarian cancer compared to the young adult female. Young female undergoing through the hormonal therapy (usually estrogen) also having high risk of developing ovarian cancer. Risk factor of ovarian cancer is high in case of adult females who are taking ovulation stimulating drugs to increase fertility.
Taxonomic: For this AOP taxonomic domain is applicable to the different species like mice, rat, guinea pig and human.

Essentiality of the key events:
In this AOP the essentiality of the proposed events are supported by a number of scientific works.
Kettel et al., had shown the treatment of seventeen females with clomiphene citrate with 150mg/day dose for 5 days enhance the estrogen levels. Analysis of the other hormones (follicle-stimulating hormone, luteinizing hormone, gonadotropin-releasing hormone) levels suggest the clomiphene citrate involved in the modulation in hormonal secretion at the hypothalamic site (Kettel et al., 1993).
Koch et al, had shown female rat injected with the clomiphene citrate (1-100 ng/kg) for 20 days increase the gonadotropin-releasing hormone (GnRH) release in the hypothalamus region (Koch et al., 1971).
Research by Kurosawa et al., on 293T cells (transfectable derivative of human embryonic kidney 293 cells, revealed that effect of clomiphene citrate depend on the concentration of the molecule. Clomiphene citrate at higher concentration (10-10 - 10-12 M) showed the estrogenic activity. However at higher concentration (10-6 - 10-12 M) no estrogenic activity was observed. Results of the study also suggest that clomiphene citrate either act as agonist or as an antagonist depends on the presence of 17β-estradiol (E2) receptor(Kurosawa et al., 2010).

Weight of evidence:
Overall assessment of the biological plausibility, empirical support and quantitative understanding of the KEs and KERs associated with this AOP shows that molecular mechanism or signaling pathway of tumor development in the female ovaries due to the suppression of estrogen receptors activities in the hypothalamus is still unclear.
Empirical evidence is available which shows the release of gonadotropin-releasing hormone (GnRH) depends on the concentration of the Selective Estrogen Receptors Modulator (SERM) compound (e.g. clomiphene citrate). However, molecular mechanism for the enhancement of GnRH by suppression of Estrogen receptor activity is poorly known.A number of researches had shown secretion of luteinizing hormone (LH) from anterior pituitary depends on the GnRH concentration or dose. Scientific reports have shown the both stimulatory and inhibitory effects on the GnRH secretion exhibited by the estradiol depending on the concentration of stressor (clomiphene) molecules and presence of types of receptors. The requirement of the GnRH dose for the secretary release of the LH in the different species varies widely.
A number of articles had shown that release of LH from the anterior pituitary regulates the steroidogenic function of cells by controlling the cholesterol transportation to the mitochondria. Biological plausibility of this event is very high as a number of studies have shown the similar results using different biological models (e.g. granulosa cells of adult female, bovine luteal cells, leydig cells of mice and rat etc.) in their study. Estradiol synthesis during menstrual cycle is governed via expression of StAR protein synthesis. Quantitative estimation of the event has been performed through indirect measurement (e.g. Northern blot analysis of mRNA collected from ovarian follicle granulosa cells). Therefore in many studies finding results are inconsistent. Circulating estrogen levels increases due to the increased estradiol synthesis and concentration controlled by the negative feedback loop of the other steroidal hormone synthesis.Biological evidence of tumor formation in the ovarian granulose cells due to the high circulating estrogen levels in the plasma is pretty high. High circulating estrogen drives the endometrial hyperplasia towards the progression of endometrial cancer.

Known modulating factors:
Modulating Factor (MF) | Influence or Outcome | KER(s) involved
| |

Quantitative considerations:
Quantitative understanding in many KEs and KERs are available. However, exploitation of different biological models and use of different assay techniques provide incoherent results. Inconsistent results also have been mentioned in many KEs and KERs. A few assay techniques such as radioimmunoassay, radioreceptor assay, estrogen receptor binding assay etc. are sensitive enough to measure the concentration of a molecule at pictogram level. Some other techniques such as quantitative real time PCR (qRT-PCR), northern blot analysis of RNA also have been used for quantitative estimation of molecules at low concentration. Some indirect methods such as immunohistochemistry also have been employed for identification and quantitative estimation of biological molecule.

Potential applications:
This AOP provides the valuable informations regarding chemical messengers and different glands of endocrine system that are related for the risk and promotion of ovarian cancer. Linkage of qualitative and quantitative informations of different chemical messengers for the promotion of ovarian cancer would be beneficial for the cancer therapy and cancer drug development. Further, this AOP would be helpful to evaluate the hazardous long-term effects of the endocrine-disrupting chemicals and drugs which may lead towards the development of the ovarian cancer. This AOP would also help to regulate the uses of these stressor molecules which have inhibitory effects on the hypothalamic Estrogen Receptors. Understanding of the molecular events related with this AOP would help to screen these molecules and provide guideline to access the risk associated with these stressors.

References:
Adashi, E., A. Hsueh & S. Yen (1980) Alterations induced by clomiphene in the concentrations of oestrogen receptors in the uterus, pituitary gland and hypothalamus of female rats. Journal of Endocrinology, 87, 383-392.
Baez-Jurado, E., M. A. Rincon-Benavides, O. Hidalgo-Lanussa, G. Guio-Vega, G. M. Ashraf, A. Sahebkar, V. Echeverria, L. M. Garcia-Segura & G. E. Barreto (2018) Molecular mechanisms involved in the protective actions of Selective Estrogen Receptor Modulators in brain cells. Front Neuroendocrinol, 52, 44-64.
Bharti, S., M. Misro & U. Rai (2013) Clomiphene citrate potentiates the adverse effects of estrogen on rat testis and down-regulates the expression of steroidogenic enzyme genes. Fertility and sterility, 99, 140-148. e5.
Botte, M., Y. Lerrant, A. Lozach, A. Berault, R. Counis & M. Kottler (1999) LH down-regulates gonadotropin-releasing hormone (GnRH) receptor, but not GnRH, mRNA levels in the rat testis. Journal of Endocrinology, 162, 409-415.
Bryan J. Herzog, H. M. T. N., Ayman Soubra, and Wayne J.G. Hellstrom (2020) Clomiphene Citrate for Male Hypogonadism and Infertility: An Updated Review. Androgens: Clinical Research and Therapeutics, 1, 62-69.
Bussenot, I., J. Parinaud, C. Clamagirand, G. Vieitez & G. Pontonnier (1990) Effect of clomiphene cirate on oestrogen secretion by human granulosa cells in culture. Human Reproduction, 5, 533-536.
Cassidenti, D. L., R. J. Paulson, R. A. Lobo & M. V. Sauer (1992) The synergistic effects of clomiphene citrate and human menopausal gonadotrophin in the folliculogenesis of stimulated cycles as assessed by the gonadotrophin-releasing hormone antagonist Nal-Glu. Hum Reprod, 7, 344-8.
Christine Stewart, Christine Ralyea & S. Lockwood (2019) Ovarian Cancer: An Integrated Review. Seminars in Oncology Nursing, 35, 151-156.
Cosman, F. (2003) Selective estrogen-receptor modulators. Clin Geriatr Med, 19, 371-9.
Eacker, S. M., N. Agrawal, K. Qian, H. L. Dichek, E. Y. Gong, K. Lee & R. E. Braun (2008) Hormonal regulation of testicular steroid and cholesterol homeostasis. Mol Endocrinol, 22, 623-35.
Fang, L., Y. Yu, R. Zhang, J. He & Y. P. Sun (2016) Amphiregulin mediates hCG-induced StAR expression and progesterone production in human granulosa cells. Sci Rep, 6, 24917.
Fields, S. D., B. L. Perry & G. A. Perry (2009) Effects of GnRH treatment on initiation of pulses of LH, LH release, and subsequent concentrations of progesterone. Domest Anim Endocrinol, 37, 189-95.
Fooladi, S., H. Akbari, M. Abolhassani, E. Sadeghi & H. Fallah (2020) Estradiol, des-acylated, and total ghrelin levels might be associated with epithelial ovarian cancer in postmenopausal women. medRxiv.
Ghasemnejad-Berenji, M., S. Pashapour & H. Ghasemnejad-Berenji (2020) Therapeutic potential for clomiphene, a selective estrogen receptor modulator, in the treatment of COVID-19. Medical Hypotheses, 145.
Goerzen, J., B. Corenblum & P. J. Taylor (1985) Potentiation of GnRH response by clomiphene citrate. J Reprod Med, 30, 749-52.
Haskell, S. G. (2003) Selective estrogen receptor modulators. South Med J, 96, 469-76.
Holesh, J. E., A. N. Bass & M. Lord (2017) Physiology, Ovulation.
Janson, P. O., L. Hamberger, J. E. Damber, B. Dennefors & F. Knutson (1980) Steroid production in vitro of a hilus cell tumor of the human ovary. Obstet Gynecol, 55, 662-5.
Johansson, Å., D. Schmitz, J. Höglund, F. Hadizadeh, T. Karlsson & W. E. Ek (2022) Investigating the Effect of Estradiol Levels on the Risk of Breast, Endometrial, and Ovarian Cancer. J Endocr Soc, 6, bvac100.
Johnson, A. L. & J. T. Bridgham (2001) Regulation of steroidogenic acute regulatory protein and luteinizing hormone receptor messenger ribonucleic acid in hen granulosa cells. Endocrinology, 142, 3116-24.
Kang, S. K., K. C. Choi, C. J. Tai, N. Auersperg & P. C. Leung (2001) Estradiol regulates gonadotropin-releasing hormone (GnRH) and its receptor gene expression and antagonizes the growth inhibitory effects of GnRH in human ovarian surface epithelial and ovarian cancer cells. Endocrinology. 2001 Feb;142(2):580-8. doi: 10.1210/endo.142.2.7982.
Kerin, J. F., J. H. Liu, G. Phillipou & S. Yen (1985a) Evidence for a hypothalamic site of action of clomiphene citrate in women. The Journal of Clinical Endocrinology & Metabolism, 61, 265-268.
Kerin, J. F., J. H. Liu, G. Phillipou & S. S. C. Yen (1985b) Evidence for a Hypothalamic Site of Action of Clomiphene Citrate in Women. The Journal of Clinical Endocrinology & Metabolism, 61, 265-268.
Kettel, L. M., S. J. Roseff, S. L. Berga, J. F. Mortola & S. S. Yen (1993) Hypothalamic-pituitary-ovarian response to clomiphene citrate in women with polycystic ovary syndrome. Fertil Steril. , 59, 532-38.
Kiriakidou, M., J. M. Mcallister, T. Sugawara & J. Strauss 3rd (1996) Expression of steroidogenic acute regulatory protein (StAR) in the human ovary. The Journal of Clinical Endocrinology & Metabolism, 81, 4122-4128.
Koch, Y., S. Dikstein, E. Superstine & F. G. Sulman (1971) THE EFFECT OF PROMETHAZINE AND CLOMIPHENE ON GONADOTROPHIN SECRETION IN THE RAT. Journal of Endocrinology, 49, 13-17.
Kumar, A. & P. L. Pakrasi (1995) Estrogenic and antiestrogenic properties of clomiphene citrate in laboratory mice. Journal of Biosciences, 20, 665-673.
Kurosawa, T., H. Hiroi, M. Momoeda, S. Inoue & Y. Taketani (2010) Clomiphene citrate elicits estrogen agonistic/antagonistic effects differentially via estrogen receptors alpha and beta. Endocr J, 57, 517-21.
Kusakabe, M., T. Todo, H. J. McQuillan, F. W. Goetz & G. Young (2002) Characterization and expression of steroidogenic acute regulatory protein and MLN64 cDNAs in trout. Endocrinology, 143, 2062-70.
Liu, J. H. (2020) Selective estrogen receptor modulators (SERMS): keys to understanding their function. Menopause-the Journal of the North American Menopause Society, 27, 1171-1176.
Liu, T., J. Wimalasena, R. L. Bowen & C. S. Atwood (2007) Luteinizing hormone receptor mediates neuronal pregnenolone production via up-regulation of steroidogenic acute regulatory protein expression. J Neurochem. , 100, 1329-39.
Marques P, S. K., George JT, et al. (2018) Physiology of GNRH and Gonadotropin Secretion. [Updated 2018 Jun 19]. Available from: https://www.ncbi.nlm.nih.gov/books/NBK279070/.
Martinat, N., P. Crepieux, E. Reiter & F. Guillou (2005) Extracellular signal-regulated kinases (ERK) 1, 2 are required for luteinizing hormone (LH)-induced steroidogenesis in primary Leydig cells and control steroidogenic acute regulatory (StAR) expression. Reprod Nutr Dev, 45, 101-8.
McLemore, M. R., C. Miaskowski, B. E. Aouizerat, L. M. Chen & M. J. Dodd (2009) Epidemiological and genetic factors associated with ovarian cancer. Cancer Nurs, 32, 281-8; quiz 289-90.
Meehan, K. L. & M. D. Sadar (2003) Androgens and androgen receptor in prostate and ovarian malignancies. Front Biosci, 8, d780-800.
Men, Y., Y. Fan, Y. Shen, L. Lu & A. N. Kallen (2017) The Steroidogenic Acute Regulatory Protein (StAR) Is Regulated by the H19/let-7 Axis. Endocrinology, 158, 402-409.
Moskovic, D. J., D. J. Katz, A. Akhavan, K. Park & J. P. Mulhall (2012 ) Clomiphene citrate is safe and effective for long-term management of hypogonadism. BJU International, 100, 1524 - 28.
Mungenast, F. & T. Thalhammer (2014a) Estrogen biosynthesis and action in ovarian cancer. Front Endocrinol (Lausanne), 5, 192.
--- (2014b) Estrogen biosynthesis and action in ovarian cancer. Front Endocrinol (Lausanne). 2014 Nov 12;5:192. doi: 10.3389/fendo.2014.00192. eCollection 2014.
Murayama, C., H. Miyazaki, A. Miyamoto & T. Shimizu (2012) Luteinizing hormone (LH) regulates production of androstenedione and progesterone via control of histone acetylation of StAR and CYP17 promoters in ovarian theca cells. Mol Cell Endocrinol, 350, 1-9.
Ng, Y., A. Wolfe, H. J. Novaira & S. Radovick (2009) Estrogen regulation of gene expression in GnRH neurons. Mol Cell Endocrinol. 2009 May 6;303(1-2):25-33. doi: 10.1016/j.mce.2009.01.016. Epub 2009 Feb 2.
Nimrod, A. (1981) On the synergistic action of androgen and FSH on progestin secretion by cultured rat granulosa cells: cellular and mitochondrial cholesterol metabolism. Molecular and cellular endocrinology, 21, 51-62.
Nyboe Andersen, A., A. Balen, P. Platteau, P. Devroey, L. Helmgaard & J. C. Arce (2008) Predicting the FSH threshold dose in women with WHO Group II anovulatory infertility failing to ovulate or conceive on clomiphene citrate. Hum Reprod. 2008 Jun;23(6):1424-30. doi: 10.1093/humrep/den089. Epub 2008 Mar 26.
Oride, A., H. Kanasaki, T. Tumurbaatar, T. Zolzaya, H. Okada, T. Hara & S. Kyo (2020) Effects of the Fertility Drugs Clomiphene Citrate and Letrozole on Kiss-1 Expression in Hypothalamic Kiss-1-Expressing Cell Models. Reproductive Sciences, 27, 806-814.
Perkins, E. J., K. Gayen, J. E. Shoemaker, P. Antczak, L. Burgoon, F. Falciani, S. Gutsell, G. Hodges, A. Kienzler, D. Knapen, M. McBride, C. Willett, F. J. Doyle & N. Garcia-Reyero (2019) Chemical hazard prediction and hypothesis testing using quantitative adverse outcome pathways. ALTEX, 36, 91-102.
Plouffe, L., Jr. & S. Siddhanti (2001) The effect of selective estrogen receptor modulators on parameters of the hypothalamic-pituitary-gonadal axis. Ann N Y Acad Sci, 949, 251-8.
Rekawiecki, R., M. Nowik & J. Kotwica (2005) Stimulatory effect of LH, PGE2 and progesterone on StAR protein, cytochrome P450 cholesterol side chain cleavage and 3beta hydroxysteroid dehydrogenase gene expression in bovine luteal cells. Prostaglandins Other Lipid Mediat, 78, 169-84.
Ronen-Fuhrmann, T., R. Timberg, S. R. King, K. H. Hales, D. B. Hales, D. M. Stocco & J. Orly (1998) Spatio-temporal expression patterns of steroidogenic acute regulatory protein (StAR) during follicular development in the rat ovary. Endocrinology, 139, 303-15.
Roy, D., N. L. Angelini & D. D. Belsham (1999) Estrogen Directly Represses Gonadotropin-Releasing Hormone (GnRH) Gene Expression in Estrogen Receptor-α (ERα)- and ERβ-Expressing GT1–7 GnRH Neurons1. Endocrinology, 140, 5045-5053.
Samtani, R., N. Sharma & D. Garg (2018) Effects of Endocrine-Disrupting Chemicals and Epigenetic Modifications in Ovarian Cancer: A Review. Reprod Sci, 25, 7-18.
Scirpa, P., D. Mango, A. Montemurro, F. Battaglia & L. Cantafio (1984) Androstenedione, 17 beta-estradiol and progesterone plasma levels in gonadotropins induction of ovulation. J Endocrinol Invest, 7, 357-62.
Shander, D. & B. Goldman (1978) Ovarian steroid modulation of gonadotropin secretion and pituitary responsiveness to luteinizing hormone-releasing hormone in the female hamster. Endocrinology, 103, 1383-93.
Shoemaker, J. E., K. Gayen, N. Garcia-Reyero, E. J. Perkins, D. L. Villeneuve, L. Liu & F. J. Doyle (2010a) Fathead minnow steroidogenesis: in silico analyses reveals tradeoffs between nominal target efficacy and robustness to cross-talk. BMC Systems Biology, 4, 89.
Shoemaker, J. E., K. Gayen, NatÃ l. Garcia-Reyero, E. J. Perkins, D. L. Villeneuve, L. Liu & F. J. Doyle (2010b) Fathead minnow steroidogenesis: in silico analyses reveals tradeoffs between nominal target efficacy and robustness to cross-talk. BMC Systems Biology, 4, 89.
Tan, S. L., J. Farhi, R. Homburg & H. S. Jacobs (1996) Induction of ovulation in clomiphene-resistant polycystic ovary syndrome with pulsatile GnRH. Obstet Gynecol, 88, 221-6.
The Practice Committee of the American Society for Reproductive Medicine (2013) Use of clomiphene citrate in infertile women: a committee opinion. Fertility and Sterility, 100, 341-348.
Tomao, F., G. Lo Russo, G. P. Spinelli, V. Stati, A. A. Prete, N. Prinzi, M. Sinjari, P. Vici, A. Papa, M. S. Chiotti, P. Benedetti Panici & S. Tomao (2014) Fertility drugs, reproductive strategies and ovarian cancer risk. J Ovarian Res, 7, 51.
Tsang, B. K., D. T. Armstrong & J. F. Whitfield (1980) Steroid biosynthesis by isolated human ovarian follicular cells in vitro. J Clin Endocrinol Metab. , 51, 1407-11.
Tsourdi, E., A. Kourtis, D. Farmakiotis, I. Katsikis, M. Salmas & D. Panidis (2009) The effect of selective estrogen receptor modulator administration on the hypothalamic-pituitary-testicular axis in men with idiopathic oligozoospermia. Fertil Steril, 91, 1427-30.
Tsuchiya, M., K. Inoue, H. Matsuda, K. Nakamura, T. Mizutani, K. Miyamoto & T. Minegishi (2003) Expression of steroidogenic acute regulatory protein (StAR) and LH receptor in MA-10 cells. Life Sciences, 73, 2855-2863.
Wright, D. J., J. N. Earnhardt, R. Perry, S. Bailey, B. Komm, D. R. Minck & M. A. Cukierski (2012) Carcinogenicity and hormone studies with the tissue-selective estrogen receptor modulator bazadoxifene. J Cell Physiol, 228, 724-33.
Wu, Q., S. Sucheta, S. Azhar & K. M. Menon (2003) Lipoprotein enhancement of ovarian theca-interstitial cell steroidogenesis: relative contribution of scavenger receptor class B (type I) and adenosine 5'-triphosphate- binding cassette (type A1) transporter in high-density lipoprotein-cholesterol transport and androgen synthesis. Endocrinology, 144, 2437-45.
Zhang, Z., J. W. Bartsch, J. Benzel, T. Lei, C. Nimsky & B. Voellger (2020) Selective estrogen receptor modulators decrease invasiveness in pituitary adenoma cell lines AtT-20 and TtT/GF by affecting expression of MMP-14 and ADAM12. Febs Open Bio, 10, 2489-2498.
Zoeller, R. T. & W. S. Young, 3rd (1988) Changes in cellular levels of messenger ribonucleic acid encoding gonadotropin-releasing hormone in the anterior hypothalamus of female rats during the estrous cycle. Endocrinology, 123, 1688-9.